Coenzyme A biosynthesis in Yersinia pseudotuberculosis serotype IB (strain PB1/+)

Class: Cofactor biosynthesis

Sub-pathway: CoA from (R)-pantothenate
Step 1 of 5: Pantothenate kinase, gene coaA (YPTS_0292), UniProt B2K103, EC 2.7.1.33
  (R)-pantothenate + ATP = (R)-4'-phosphopantothenate + ADP + H(+) [RHEA:16373]
  Location: Cytoplasm
  Evidence for the pathway: by sequence model
Step 4 of 5: Phosphopantetheine adenylyltransferase, gene coaD (YPTS_0052), UniProt B2JYN7, EC 2.7.7.3
  (R)-4'-phosphopantetheine + ATP + H(+) = 3'-dephospho-CoA + diphosphate [RHEA:19801]
  Cofactors: Mg(2+)
  Location: Cytoplasm
  Evidence for the pathway: by sequence model
